Reaction: 2 Fe(II)-[cytochrome b5] + a (9Z)-octadecenoyl-containing glycerolipid + O2 = 2 Fe(III)-[cytochrome b5] + a (9Z,12E)-octadecadienoyl-containing glycerolipid + 2 H2O
Not balanced or not checked.
Compounds:
- Fe(II)-[cytochrome b5] (MNXM1090125; rheaG:10438)
- a (9Z)-octadecenoyl-containing glycerolipid (MNXM65474; chebi:88240), C18H33O*, charge 0, SMILES [*]C(=O)CCCCCCC/C=C\CCCCCCCC
- O2 (MNXM735438; chebi:15379), O2, charge 0, SMILES O=O
- Fe(III)-[cytochrome b5] (MNXM1090126; rheaG:10439)
- a (9Z,12E)-octadecadienoyl-containing glycerolipid (MNXM146713; chebi:88241), C18H31O*, charge 0, SMILES [*]C(=O)CCCCCCC/C=C\C/C=C/CCCCC
- H2O (WATER; mnx:WATER), H2O, charge 0, SMILES [H]O[H]

The same reaction in each source database:
- Rhea: a (9Z)-octadecenoyl-containing glycerolipid + 2 Fe(II)-[cytochrome b5] + O2 + 2 H(+) = a (9Z,12E)-octadecadienoyl-containing glycerolipid + 2 Fe(III)-[cytochrome b5] + 2 H2O

Names: acyl-lipid (9+3)-(E)-desaturase
EC numbers: 1.14.19.34 (acyl-lipid (9+3)-(E)-desaturase)
Source identifiers: Rhea 38047
MetaNetX MNXR167401
